EC 4.2.3.203: isoelisabethatriene synthase

Class: Lyases (EC 4.-.-.-) > Carbon-oxygen lyases (EC 4.2.-.-) > Acting on phosphates (EC 4.2.3.-)
Reaction catalysed:
- (2E,6E,10E)-geranylgeranyl diphosphate = isoelisabethatriene + diphosphate
Rhea reactions: (2E,6E,10E)-geranylgeranyl diphosphate = isoelisabethatriene + diphosphate (RHEA:59236)
Comments:
- Isolated from the bacterium Streptomyces clavuligerus.
- The 1-proR hydrogen atom of geranylgeranyl diphosphate is involved in a 1,3-hydride shift to the side-chain.
- The enzyme also produces hydropyrene, hydropyrenol, and traces of other diterpenoids. cf. EC 4.2.3.201 and EC 4.2.3.202.
Cofactors recorded on its proteins: Mg(2+) (1)
Pathways recorded on its proteins:
- Secondary metabolite biosynthesis; terpenoid biosynthesis (1)

Swiss-Prot proteins (1 in 1 organisms):
- Streptomyces clavuligerus: SCLAV_p0765 (D5SK09)
